Pathway: UDP-N-acetyl-alpha-D-glucosamine biosynthesis
Organism: Cupriavidus metallidurans (strain ATCC 43123 / DSM 2839 / NBRC 102507 / CH34) (Ralstonia metallidurans)

Class: Nucleotide-sugar biosynthesis

Sub-pathway: N-acetyl-alpha-D-glucosamine 1-phosphate from alpha-D-glucosamine 6-phosphate (route II)
Step 2 of 2: Bifunctional protein GlmU, gene glmU (Rmet_0186), UniProt Q1LS04, EC 2.7.7.23, 2.3.1.157
  alpha-D-glucosamine 1-phosphate + acetyl-CoA = N-acetyl-alpha-D-glucosamine 1-phosphate + CoA + H(+) [RHEA:13725]
  N-acetyl-alpha-D-glucosamine 1-phosphate + UTP + H(+) = UDP-N-acetyl-alpha-D-glucosamine + diphosphate [RHEA:13509]
  Cofactors: Mg(2+)
  Location: Cytoplasm
  Evidence for the pathway: by sequence model

Sub-pathway: UDP-N-acetyl-alpha-D-glucosamine from N-acetyl-alpha-D-glucosamine 1-phosphate
Step 1 of 1: Bifunctional protein GlmU, gene glmU (Rmet_0186), UniProt Q1LS04, EC 2.7.7.23, 2.3.1.157
  alpha-D-glucosamine 1-phosphate + acetyl-CoA = N-acetyl-alpha-D-glucosamine 1-phosphate + CoA + H(+) [RHEA:13725]
  N-acetyl-alpha-D-glucosamine 1-phosphate + UTP + H(+) = UDP-N-acetyl-alpha-D-glucosamine + diphosphate [RHEA:13509]
  Cofactors: Mg(2+)
  Location: Cytoplasm
  Function: Catalyzes the last two sequential reactions in the de novo biosynthetic pathway for UDP-N-acetylglucosamine (UDP-GlcNAc). The C-terminal domain catalyzes the transfer of acetyl group from acetyl coenzyme A to glucosamine-1-phosphate (GlcN-1-P) to produce N-acetylglucosamine-1-phosphate (GlcNAc-1-P), which is converted into UDP-GlcNAc by the transfer of uridine 5-monophosphate (from uridine 5-triphosphate), a reaction catalyzed by the N-terminal domain.
  Evidence for the pathway: by sequence model
